The Presenilin ER Ca2+ Leak Channel (Presenilin) Family (TC 1.A.54)

Transporter Classification Database family. Class 1: Channels/Pores; subclass 1.A: α-Type Channels.

Alzheimer's disease (AD) is a progressive and irreversible neurodegenerative disorder that affects ~2% of the population in industrialized countries. Mutations in presenilins 1 and 2 (PS1 and PS2) account for ~40% of familial AD cases (Tandon and Fraser, 2002). Familial AD mutations and genetic deletions of presenilins have been associated with calcium (Ca2+) signaling abnormalities. Presenilins regulate capacitative calcium entry independently of gamma-secretase activity. Tu et al. (2006) have demonstrated that wild-type presenilins, but not PS1-M146V and PS2-N141I familial AD mutants, can form low-conductance divalent-cation-permeable ion channels in planar lipid bilayers. In experiments with PS1/2 double knockout mouse embryonic fibroblasts, they found that presenilins account for 80% of passive Ca2+ leak from the endoplasmic reticulum. Deficient Ca2+ signaling in double knockout fibroblasts can be rescued by expression of wild-type PS1 or PS2 but not by expression of PS1-M146V or PS2-N141I mutants. The ER Ca2+ leak function of presenilins is independent of their γ-secretase activity. The data of Tu et al. (2006) suggest a Ca2+ signaling function for presenilins and provide support for the 'Ca2+ hypothesis of AD.' The presenilin 1 calcium leak conductance pore involves TMSs 7 and 9, but not 6, as well as a hydrophilic catalytic cavity (Nelson et al., 2011). Presenilins play a role in calcium-mediated lysosomal fusion (Bezprozvanny 2012; Coen et al. 2012). Individual presenilin TMSs play roles in the cleavage of C99 and the generation of Abeta peptides (Schmidt et al. 2023).

Familial Alzheimer's disease (FAD) mutant presenilin 1 (PS1) (M146L) and PS2 (N141I) interact with the inositol 1,4,5-trisphosphate receptor (InsP3R) Ca2+ release channel and exert profound stimulatory effects on its gating activity in response to saturating and suboptimal levels of InsP3. These interactions result in exaggerated cellular Ca2+ signaling in response to agonist stimulation as well as enhanced low-level Ca2+ signaling in unstimulated cells. Parallel studies in InsP3R-expressing and -deficient cells revealed that enhanced Ca2+ release from the endoplasmic reticulum as a result of the specific interaction of PS1-M146L with the InsP3R stimulates amyloid beta processing, an important feature of AD pathology. These observations provide molecular insights into the 'Ca2+ dysregulation' hypothesis of AD pathogenesis and suggest novel targets for therapeutic intervention (Cheung et al., 2008).

Most cases of AD are idiopathic and are characterized by late onset (>60 years of age). A small fraction of AD cases (familial AD) are characterized by an earlier onset and genetic inheritance. Presenilins are 50 kDa proteins that contain nine transmembrane domains (Laudon et al., 2005) and reside in the endoplasmic reticulum (ER) membrane. They maintain a 9 TMS topology throughout the secretory pathway (Spasic et al., 2006). The complex of presenilins with nicastrin (NCT), APH-1 and PEN-2 subunits functions as γ-secretase, which cleaves the amyloid precursor protein (APP) and releases the amyloid β-peptide (Aβ), the principal constituent of the amyloid plaques in the brains of AD patients. Consistent with the role of presenilins as catalytic subunits of γ-secretase, familial AD mutations in presenilins affect APP processing. These familial AD mutations also result in deranged calcium (Ca2+) signaling (reviewed in Smith et al., 2005). Tu et al. (2006) established that presenilins function as passive ER Ca2+ leak channels and that the familial AD mutations of presenilins affect their ability to conduct Ca2+ ions. These results provide new insight into the normal physiological function of presenilins and strengthen the emerging connection between deranged neuronal Ca2+ signaling and AD.

Presenilin-1 (γ-secretase) is a multisubunit aspartate protease requiring the coordinated action of presenilins (PSs) (Wolfe and Kopan, 2004), nicastrin (NCT), PEN-2 and APH-1 and is crucial for the intramembrane proteolysis of type I membrane proteins such as the amyloid precursor protein (APP) and Notch. The catalytic component, PS1, is a polytopic membrane protein that undergoes endoproteolysis resulting in stable PS1 NH2- and COOH-terminal fragments (PS1-NTF and -CTF). PS1 has 9 TMSs (Spasic et al., 2006).

Presenilin-associated rhomboid-like (PARL) is an inner mitochondrial membrane rhomboid, belonging to a family of evolutionarily conserved integral membrane proteases that participate in signaling. The yeast orthologue is involved in mitochondrial fusion. PARL associates with presenilins 1 and 2 and cleaves type 1 transmembrane proteins. Parl-/- mice undergo progressive atrophy leading to death, due to increased apoptosis. Parl-/- cells are not protected against intrinsic apoptotic death stimuli by the dynamin-related mitochondrial protein OPA1 (Cipolat et al., 2006).

The hydrophilic 'catalytic pore' structure of γ-secretase is formed by TMSs 6, 7 and 9 of presenilin 1 (PS1), the catalytic subunit of γ-secretase in the membrane. The first hydrophobic region, putative TMS1 of PS1, is located in proximity to the catalytic GxGD and PAL motifs within the C-terminal fragment of PS1, facing directly the catalytic pore (Takagi et al., 2010).

Presenilins show a region of similarity (residues 217-305 in PS-2) with the 'Bacteroides development protein' (TC #9.A.18.1.2) BacA (residues 53-149 in this 420 aa protein) of Rhizobium meliloti (e-value of 0.001). Most homologues are from eukaryotes (both plants and animals), but a distant homologue is found in the halobacterial archaeon, Haloquadratum walsbyi (TC #1.A.54.2.1). Many other archaea encode homologues in their genomes, but they do not appear to be present in bacteria.

Kuo et al. 2015 examined two archaeal GxGD proteases (PSH and FlaK), with known three-dimensional structures. Both are in the same GxGD family as presenilin, a protein mutated in Alzheimer's Disease. They demonstrated that PSH and FlaK form cation channels in lipid bilayers. A mutation that affected the enzymatic activity of FlaK rendered the channel catalytically inactive and altered the ion selectivity, indicating that the ion channel and the catalytic activities are linked. Thus, PSH and FlaK, are true 'chanzymes' with interdependent ion channel and protease activity conferred by a single structural domain embedded in the membrane, supporting the proposal that higher-order proteases, including presenilin, have channel function.

Intramembrane proteolysis involves the cleavage of substrate proteins within their hydrophobic TMSs. Several families of intramembrane proteases have been identified including the aspartyl proteases Signal peptide peptidase (SPP) and its homologues, the SPP-like (SPPL) proteases SPPL2a, SPPL2b, SPPL2c and SPPL3 (see TC subfamily 1.A.54.3). As presenilin homologues, they employ a similar catalytic mechanism as the well-studied gamma-secretase. However, SPP/SPPL proteases cleave transmembrane proteins with a type II topology. Mentrup et al. 2020 summarized how phenotypes are linked to the molecular function of the enzymes. At the cellular level, SPP/SPPL-mediated cleavage events provide specific regulatory switches. Then many pathways are influenced including signal transduction, membrane trafficking and protein glycosylation.

The transport reactions catalyzed by presenilins is:

Ca2+ and other cations (out) → Ca2+ and other cations (in)